# Bisdemethoxycurcumin <=> Demethoxycurcumin
KEGG reaction R08811

Equation:
Bisdemethoxycurcumin <=> Demethoxycurcumin

Compounds:
* Demethoxycurcumin (C17742, C20H18O5)
* Bisdemethoxycurcumin (C17743, C19H16O4)

Substrate-product pairs:
* Demethoxycurcumin / Bisdemethoxycurcumin (RC01199)

Pathways:
* Stilbenoid, diarylheptanoid and gingerol biosynthesis (map00945)
* Biosynthesis of secondary metabolites (map01110)

Comment:
* 2 steps reaction
* hydroxylase and O-methyltransferase (OMT)
* incomplete reaction
